Regulon: Glycine regulon
Organism: Burkholderia vietnamiensis G4
Source: RegPrecise 3
Regulator type: RNA regulatory element
Size: 6 genes in 2 operons
Method: comparative genomics reconstruction; positions are relative to the first gene's start codon
Biological process: Glycine metabolism
Effector: Glycine
Regulator family: RF00504
Regulog: Glycine - Burkholderia

Regulated operons:
- gcvT-gcvH-gcvP-Bcep1808_0148-sdaA. Element: CCCGCACGCGTCGGG... at -355 (score 38.5). Genes: gcvT (Bcep1808_0151): Aminomethyltransferase (glycine cleavage system T protein) (EC 2.1.2.10); gcvH (Bcep1808_0150): Glycine cleavage system H protein; gcvP (Bcep1808_0149): Glycine dehydrogenase [decarboxylating] (glycine cleavage system P protein) (EC 1.4.4.2); Bcep1808_0148: hypothetical protein; sdaA (Bcep1808_0147): L-serine dehydratase (EC 4.3.1.17).
- dadA. Element: GAAACAACACGGGAG... at -242 (score 68.6); ATCTGGAGAGAGGCG... at -143 (score 44.7). Genes: dadA (Bcep1808_6673): D-amino acid dehydrogenase small subunit (EC 1.4.99.1).
